KDO2-(palmitoleoyl)-lipid IVA (cpd27328) in ModelSEED biochemistry

formula C100H176N2O38P2, charge -6, mass 2080.0; SMILES CCCCCC/C=C\CCCCCCCC(=O)O[C@H](CCCCCCCCCCC)CC(=O)N[C@H]1[C@H](OC[C@H]2O[C@H](OP(=O)([O-])[O-])[C@H](NC(=O)C[C@H](O)CCCCCCCCCCC)[C@@H](OC(=O)C[C@H](O)CCCCCCCCCCC)[C@@H]2O)O[C@H](CO[C@]2(C(=O)[O-])C[C@@H](O[C@]3(C(=O)[O-])C[C@@H](O)[C@@H](O)[C@@H]([C@H](O)CO)O3)[C@@H](O)[C@@H]([C@H](O)CO)O2)[C@@H](OP(=O)([O-])[O-])[C@@H]1OC(=O)C[C@H](O)CCCCCCCCCCC; InChIKey GUGOELZTMNFFOJ-MHGVWHNGSA-H

Synonyms: (9Z)-hexadec-9-enoyl-Kdo2-lipid IVA; (9Z)-hexadecenoyl-(Kdo)2-lipid IVA; (9Z)-hexadecenoyl-(Kdo)2-lipid IVA (E. coli); (KDO)2-(palmitoleoyl-myristoyl)-lipid IVA hexaanion; Kdo2-lipid IVA with palmitoleoyl

MetaCyc KDO2-PALMITOLEOYL-LIPID-IVA; ChEBI 61520

Formed in:
- kdo2-lipid iva + Palmitoleoyl-ACPs <=> ACP + KDO2-(palmitoleoyl)-lipid IVA (rxn20500, EC 2.3.1.-, 2.3.1.242)
- kdo2-lipid iva + (9Z)-hexadecenoyl-[ACP] <=> ACP + KDO2-(palmitoleoyl)-lipid IVA (rxn51842)
Consumed in:
- KDO2-(palmitoleoyl)-lipid IVA + Myristoyl-ACPs <=> ACP + cold adapted KDO(2)-lipid (A) (rxn20225, EC 2.3.1.-)
- Myristoyl-ACP + KDO2-(palmitoleoyl)-lipid IVA <=> ACP + cold adapted KDO(2)-lipid (A) (rxn49827)